MNXR121222: N-terminal methionine N(alpha)-acetyltransferase NatE

Reaction: acetyl-CoA (MNXM1104266) + N-terminal L-methionyl-L-serine residue (MNXM163491) = N-terminal N(alpha)-acetyl-L-methionyl-L-serine residue (MNXM163507) + CoA (MNXM727276)
Not balanced or not checked.
Compounds:
- acetyl-CoA (MNXM1104266; chebi:57288), C23H34N7O17P3S, charge -4, SMILES CC(=O)SCCNC(=O)CCNC(=O)[C@H](O)C(C)(C)COP(=O)([O-])OP(=O)([O-])OC[C@H]1O[C@@H](N2C=NC3=C2N=CN=C3N)[C@H](O)[C@@H]1OP(=O)([O-])[O-]
- N-terminal L-methionyl-L-serine residue (MNXM163491; chebi:133401), C8H16N2O3S*, charge 1, SMILES [*]C(=O)[C@H](CO)NC(=O)[C@@H]([NH3+])CCSC
- N-terminal N(alpha)-acetyl-L-methionyl-L-serine residue (MNXM163507; chebi:133400), C10H17N2O4S*, charge 0, SMILES [*]C(=O)[C@H](CO)NC(=O)[C@H](CCSC)NC(C)=O
- CoA (MNXM727276; chebi:57287), C21H32N7O16P3S, charge -4, SMILES CC(C)(COP(=O)([O-])OP(=O)([O-])OC[C@H]1O[C@@H](N2C=NC3=C2N=CN=C3N)[C@H](O)[C@@H]1OP(=O)([O-])[O-])[C@@H](O)C(=O)NCCC(=O)NCCS
EC numbers: 2.3.1.258 (N-terminal methionine N(alpha)-acetyltransferase NatE)

The same reaction in each source database:
- MetaCyc RXN-17870: acetyl-CoA + an N-terminal-L-methionyl-L-seryl-[protein] => an N-terminal Nalpha-acetyl-L-methionyl-L-seryl-[protein] + coenzyme A + H+
